(+)-copalyl-diphosphate diphosphate-lyase (cyclizing, nezukol-forming)
KEGG reaction R11848

[Equation]
Copalyl diphosphate + H2O <=> Nezukol + Diphosphate

[Compounds]
* H2O (C00001, H2O)
* Diphosphate (C00013, H4P2O7)
* Copalyl diphosphate (C11901, C20H36O7P2)
* Nezukol (C21709, C20H34O)

[Pathways]
* Diterpenoid biosynthesis (map00904)
* Biosynthesis of secondary metabolites (map01110)

[Enzymes]
* nezukol synthase (EC 4.2.3.183)

[Orthologs]
* nezukol synthase (TPS2, K22945)

[Cross-references]
* RHEA: 54379
